Organism: Homo sapiens

Ligands in cell-cell communication lists:
- EDN1 (Endothelin-1): listed by NicheNet v2

Receptor: ECE1
Protein name: Endothelin-converting enzyme 1